PLP1 (Homo sapiens): relations recorded in Comparative Toxicogenomics Database
Gene-to-gene relations here were derived automatically, often by joining two papers through a shared chemical. They need not mean that one gene acts on the other.

PLP1 has its expression controlled by NOG [PMID 27188386].
PLP1 is affected by 2,3,7,8-tetrachlorodibenzodioxine [PMID 20106945, 21632981]; Arsenic Trioxide [PMID 26705709]; acrylamide [PMID 32763439]; aflatoxin B1 [PMID 20106945, 21632981]; all-trans-retinoic acid [PMID 21934132]; benzo[a]pyrene [PMID 20106945, 21632981, 22228805, 27901495]; cadmium atom [PMID 35301059]; caffeine [PMID 18444173]; cocaine [PMID 12629581, 15009677, 18357522]; cytarabine [PMID 21198554]; dioxygen [PMID 24236059]; dorsomorphin [PMID 27188386]; ethanol [PMID 28986285]; genistein [PMID 18444173]; ivermectin [PMID 32959892]; malathion [PMID 37047231]; methylmercury chloride [PMID 23179753, 26272509, 27188386, 28001369]; nickel atom [PMID 25583101]; panobinostat [PMID 26272509, 27188386]; permethrin [PMID 37047231]; phenylmercury acetate [PMID 26272509, 27188386]; quercetin [PMID 21632981]; quinolin-8-ol [PMID 21632981]; sodium arsenite [PMID 28589171]; trichostatin A [PMID 24935251, 26272509, 27188386].
PLP1 is affected by tris(2-butoxyethyl) phosphate [PMID 29024780]; valproic acid [PMID 24935251, 25192806, 28001369, 37505509].